MNXR142719: Diacylglycerol kinase

Reaction: 1 2 diacylglycerol + 100 ATP = 1 2 diacyl sn glycerol 3 phosphate + 100 ADP
Not balanced or not checked.
Compounds:
- 1 2 diacylglycerol (MNXM162881; biggM:12dgr_BS)
- ATP (MNXM3; chebi:30616), C10H12N5O13P3, charge -4, SMILES NC1=NC=NC2=C1N=CN2[C@@H]1O[C@H](COP(=O)([O-])OP(=O)([O-])OP(=O)([O-])[O-])[C@@H](O)[C@H]1O
- 1 2 diacyl sn glycerol 3 phosphate (MNXM163072; biggM:12dag3p_BS)
- ADP (MNXM40333; chebi:456216), C10H12N5O10P2, charge -3, SMILES NC1=NC=NC2=C1N=CN2[C@@H]1O[C@H](COP(=O)([O-])OP(=O)([O-])[O-])[C@@H](O)[C@H]1O

The same reaction in each source database:
- BiGG DAGK_BS (Diacylglycerol kinase): ADP C10H12N5O10P2 + H+ + 0.01 1 2 diacyl sn glycerol 3 phosphate C3436H6572O800P100 = ATP C10H12N5O13P3 + 0.01 1 2 diacylglycerol C3436H6672O500
